Curated chemical-gene interactions, Comparative Toxicogenomics Database
Organism: Mus musculus

The compound results in increased expression of:
- Sod2 (PMID 23042952)

Interactions in context:
- SIRT1 mutant form inhibits the reaction [the compound results in increased expression of SOD2] (PMID 23042952)

Effects on cell and tissue processes:
- the compound results in decreased cell population proliferation, in Myoblasts, Skeletal, Cell Line (PMID 23042952)
- SIRT1 mutant form inhibits the reaction [the compound results in decreased histone H3 acetylation], in Myoblasts, Skeletal, Cell Line (PMID 23042952)
- the compound results in decreased histone H3 acetylation, in Myoblasts, Skeletal, Cell Line (PMID 23042952)

Compound: trans-3,5,4'-trihydroxystilbene-4'-O-beta-D-glucopyranoside (MeSH C505532)
